Curated chemical-gene interactions, Comparative Toxicogenomics Database
Organism: Rattus norvegicus

Interactions in context:
- the compound inhibits the reaction [Estradiol results in increased activity of ESR2 protein] (PMID 11583108)
- the compound inhibits the reaction [Estradiol results in increased expression of NOS2 protein] (PMID 11583108)
- the compound inhibits the reaction [Estradiol results in increased expression of NOS3 protein] (PMID 11583108)

Compound: 5,11-diethyl-5,6,11,12-tetrahydrochrysene-2,8-diol (MeSH C120076)
